MNXR170301: manoyl oxide synthase

Reaction: diphosphate (MNXM11) + (13R)-manoyl oxide (MNXM745461) = 8-hydroxycopalyl diphosphate (MNXM4530)
Mass and charge balanced.
Compounds:
- diphosphate (MNXM11; chebi:33019), HO7P2, charge -3, SMILES [H]OP(=O)([O-])OP(=O)([O-])[O-]
- (13R)-manoyl oxide (MNXM745461; chebi:138234), C20H34O, charge 0, SMILES C=C[C@@]1(C)CC[C@H]2[C@@]3(C)CCCC(C)(C)[C@@H]3CC[C@@]2(C)O1
- 8-hydroxycopalyl diphosphate (MNXM4530; chebi:64283), C20H35O8P2, charge -3, SMILES C/C(=C\COP(=O)([O-])OP(=O)([O-])[O-])CC[C@@H]1[C@@]2(C)CCCC(C)(C)[C@@H]2CC[C@@]1(C)O
EC numbers: 4.2.3.190 (manoyl oxide synthase)

The same reaction in each source database:
- Rhea 54516: 8-hydroxycopalyl diphosphate = (13R)-manoyl oxide + diphosphate
